A mathematical model

Compartments: bioreactor (size 1)

Species
- Phosphate: symbol pi_e; initial 1
- Formate: symbol for_e; initial 1
- H+: symbol h_e; initial 1
- O2: symbol o2_e; initial 1
- D-Lactate: symbol lac__D_e; initial 1
- Pyruvate: symbol pyr_e; initial 1
- Ethanol: symbol etoh_e; initial 1
- L-Glutamine: symbol gln__L_e; initial 1
- 2-Oxoglutarate: symbol akg_e; initial 1
- CO2: symbol co2_e; initial 1
- Acetaldehyde: symbol acald_e; initial 1
- L-Glutamate: symbol glu__L_e; initial 1
- L-Malate: symbol mal__L_e; initial 1
- Fumarate: symbol fum_e; initial 1
- D-Fructose: symbol fru_e; initial 1
- Succinate: symbol succ_e; initial 1
- H2O: symbol h2o_e; initial 1
- Ammonium: symbol nh4_e; initial 1
- Acetate: symbol ac_e; initial 1
- D-Glucose: symbol glc__D_e; initial 1

Rules and equations
- lb_EX_pi_e = max(fbalb_EX_pi_e, (-pi_e) * bioreactor / dt)
- lb_EX_for_e = max(fbalb_EX_for_e, (-for_e) * bioreactor / dt)
- lb_EX_h_e = max(fbalb_EX_h_e, (-h_e) * bioreactor / dt)
- lb_EX_o2_e = max(fbalb_EX_o2_e, (-o2_e) * bioreactor / dt)
- lb_EX_lac__D_e = max(fbalb_EX_lac__D_e, (-lac__D_e) * bioreactor / dt)
- lb_EX_pyr_e = max(fbalb_EX_pyr_e, (-pyr_e) * bioreactor / dt)
- lb_EX_etoh_e = max(fbalb_EX_etoh_e, (-etoh_e) * bioreactor / dt)
- lb_EX_gln__L_e = max(fbalb_EX_gln__L_e, (-gln__L_e) * bioreactor / dt)
- lb_EX_akg_e = max(fbalb_EX_akg_e, (-akg_e) * bioreactor / dt)
- lb_EX_co2_e = max(fbalb_EX_co2_e, (-co2_e) * bioreactor / dt)
- lb_EX_acald_e = max(fbalb_EX_acald_e, (-acald_e) * bioreactor / dt)
- lb_EX_glu__L_e = max(fbalb_EX_glu__L_e, (-glu__L_e) * bioreactor / dt)
- lb_EX_mal__L_e = max(fbalb_EX_mal__L_e, (-mal__L_e) * bioreactor / dt)
- lb_EX_fum_e = max(fbalb_EX_fum_e, (-fum_e) * bioreactor / dt)
- lb_EX_fru_e = max(fbalb_EX_fru_e, (-fru_e) * bioreactor / dt)
- lb_EX_succ_e = max(fbalb_EX_succ_e, (-succ_e) * bioreactor / dt)
- lb_EX_h2o_e = max(fbalb_EX_h2o_e, (-h2o_e) * bioreactor / dt)
- lb_EX_nh4_e = max(fbalb_EX_nh4_e, (-nh4_e) * bioreactor / dt)
- lb_EX_ac_e = max(fbalb_EX_ac_e, (-ac_e) * bioreactor / dt)
- lb_EX_glc__D_e = max(fbalb_EX_glc__D_e, (-glc__D_e) * bioreactor / dt)

Functions
- max(x, y) = {x if x > y; otherwise y}
- min(x, y) = {x if x < y; otherwise y}

Parameters
dt = 0.1 3600*second; ub_EX_pi_e = 1000 10^-3 mole 3600*second^-1; ub_EX_for_e = 1000 10^-3 mole 3600*second^-1; ub_EX_h_e = 1000 10^-3 mole 3600*second^-1; ub_EX_o2_e = 1000 10^-3 mole 3600*second^-1; ub_EX_lac__D_e = 1000 10^-3 mole 3600*second^-1; ub_EX_pyr_e = 1000 10^-3 mole 3600*second^-1; ub_EX_etoh_e = 1000 10^-3 mole 3600*second^-1; ub_EX_gln__L_e = 1000 10^-3 mole 3600*second^-1; ub_EX_akg_e = 1000 10^-3 mole 3600*second^-1; ub_EX_co2_e = 1000 10^-3 mole 3600*second^-1; ub_EX_acald_e = 1000 10^-3 mole 3600*second^-1
ub_EX_glu__L_e = 1000 10^-3 mole 3600*second^-1; ub_EX_mal__L_e = 1000 10^-3 mole 3600*second^-1; ub_EX_fum_e = 1000 10^-3 mole 3600*second^-1; ub_EX_fru_e = 1000 10^-3 mole 3600*second^-1; ub_EX_succ_e = 1000 10^-3 mole 3600*second^-1; ub_EX_h2o_e = 1000 10^-3 mole 3600*second^-1; ub_EX_nh4_e = 1000 10^-3 mole 3600*second^-1; ub_EX_ac_e = 1000 10^-3 mole 3600*second^-1; ub_EX_glc__D_e = 1000 10^-3 mole 3600*second^-1; fbalb_EX_pi_e = -1000 10^-3 mole 3600*second^-1; fbalb_EX_for_e = 0 10^-3 mole 3600*second^-1; fbalb_EX_h_e = -1000 10^-3 mole 3600*second^-1
fbalb_EX_o2_e = -1000 10^-3 mole 3600*second^-1; fbalb_EX_lac__D_e = 0 10^-3 mole 3600*second^-1; fbalb_EX_pyr_e = 0 10^-3 mole 3600*second^-1; fbalb_EX_etoh_e = 0 10^-3 mole 3600*second^-1; fbalb_EX_gln__L_e = 0 10^-3 mole 3600*second^-1; fbalb_EX_akg_e = 0 10^-3 mole 3600*second^-1; fbalb_EX_co2_e = -1000 10^-3 mole 3600*second^-1; fbalb_EX_acald_e = 0 10^-3 mole 3600*second^-1; fbalb_EX_glu__L_e = 0 10^-3 mole 3600*second^-1; fbalb_EX_mal__L_e = 0 10^-3 mole 3600*second^-1; fbalb_EX_fum_e = 0 10^-3 mole 3600*second^-1; fbalb_EX_fru_e = 0 10^-3 mole 3600*second^-1
fbalb_EX_succ_e = 0 10^-3 mole 3600*second^-1; fbalb_EX_h2o_e = -1000 10^-3 mole 3600*second^-1; fbalb_EX_nh4_e = -1000 10^-3 mole 3600*second^-1; fbalb_EX_ac_e = 0 10^-3 mole 3600*second^-1; fbalb_EX_glc__D_e = -10 10^-3 mole 3600*second^-1

This is ecoli (BOUNDS) (SBML model, repository matthiaskoenig/sbmlutils).



E.coli core DFBA model
Model version: 5
BOUNDS submodel
Submodel for dynamically calculating the flux bounds. The dynamically changing flux bounds are the input to the FBA model.
Description
This is a metabolism model of Escherichia coli str. K-12 substr. MG1655 in SBML format.
The content of this model has been carefully created in a manual research effort. This file has been exported from the software COBRApy and further processed with the JSBML-based ModelPolisher application.
Copyright © 2016 The Regents of the University of California.
Redistribution and use of any part of this model from BiGG Models knowledge-base, with or without modification, are permitted provided that the following conditions are met:
Redistributions of this SBML file must retain the above copyright notice, this list of conditions and the following disclaimer.
Redistributions in a different form must reproduce the above copyright notice, this list of conditions and the following disclaimer in the documentation and/or other materials provided with the distribution.
For specific licensing terms about this particular model and regulations of commercial use, see this model in BiGG Models knowledge-base.
References When using content from BiGG Models knowledge-base in your research works, please cite
King ZA, Lu JS, Dräger A, Miller PC, Federowicz S, Lerman JA, Ebrahim A, Palsson BO, and Lewis NE. (2015). BiGG Models: A platform for integrating, standardizing, and sharing genome-scale models. Nucl Acids Res. doi:10.1093/nar/gkv1049